Caption: The enzyme’s acronyms used in the figure are: AACT: acetyl CoA: acetyl CoA C-acetyltransferase; HMGS: 3-hydroxy-3-methylglutaryl CoA synthase; HMG-CoA: 3-hydroxy-3-methylglutaryl CoA; HMGR: 3-hydroxy-3-methylglutaryl CoA reductase; MVA: mevalonate; MK: mevalonate kinase; IPPI: isopentenyl diphosphate isomer; FPP: farnesyl pyrophosphate; SS: squalene synthase; SE: squalene epoxidase; LAS: lanosterol synthase.; IPP: isopentenyl pyrophosphate; GPPS: geranyl diphosphate; GPP: geranyl pyrophosphate; FPPS: farnesyl diphosphate synthase.
Paper: Improved ganoderic acids production in Ganoderma lucidum by wood decaying components. Yanru Hu, et al. Sci Rep. 2017;7:46623. PMC5395960, Figure 1
Pathway figure: Improved ganoderic acids production in Ganoderma lucidum by wood decaying components
